EC 2.1.1.268: tRNAThr (cytosine32-N3)-methyltransferase (BRENDA)
Reaction: S-adenosyl-L-methionine + cytosine32 in tRNASer = S-adenosyl-L-homocysteine + N3-methylcytosine32 in tRNASer
Class: Transferases > Transferring one-carbon groups > Methyltransferases
Synonyms: ABP140, METTL2B

Protein:
- Homo sapiens [Huang 2023]
- ABP140 (Q08641); Saccharomyces cerevisiae, Saccharomyces cerevisiae ATCC 204508 [D'Silva 2011, Noma 2011, Han 2017, Han 2021]
- METTL2B (Q6P1Q9); Homo sapiens [Noma 2011]

Reaction and mechanism:
- S-adenosyl-L-methionine + cytosine32 in tRNASer = S-adenosyl-L-homocysteine + N3-methylcytosine32 in tRNASer ((2)); Saccharomyces cerevisiae [Noma 2011]
- S-adenosyl-L-methionine + cytosine32 in tRNAThr = S-adenosyl-L-homocysteine + N3-methylcytosine32 in tRNAThr ((1)); Saccharomyces cerevisiae [Noma 2011]

Natural substrates and products:
- Trm140 interacts with Ses1, a cytoplasmic serine-tRNA ligase (EC 6.1.1.11). Ses1 stimulates m3C formation of tRNASer species; Saccharomyces cerevisiae, Saccharomyces cerevisiae ATCC 204508 [Han 2017]
- S-adenosyl-L-methionine + cytosine32 in tRNA1Ser -> S-adenosyl-L-homocysteine + N3-methylcytosine32 in tRNA1Ser (tRNASer1 = tRNASer(UGA). Because position 32 of tRNA has an important role in accurate codon recognition, N3-methylcytosine32 formation in tRNAThr1 or tRNASer1 might play a role in modulating codon recognition and translational efficiency); Saccharomyces cerevisiae [Noma 2011]
- S-adenosyl-L-methionine + cytosine32 in tRNA1Thr -> S-adenosyl-L-homocysteine + N3-methylcytosine32 in tRNA1Thr (tRNAThr1 = tRNAThr(IGU). Because position 32 of tRNA has an important role in accurate codon recognition, N3-methylcytosine32 formation in tRNAThr1 or tRNASer1 might play a role in modulating codon recognition and translational efficiency); Saccharomyces cerevisiae [Noma 2011]
- S-adenosyl-L-methionine + cytosine32 in tRNASer -> S-adenosyl-L-homocysteine + N3-methylcytosine32 in tRNASer; Saccharomyces cerevisiae, Saccharomyces cerevisiae ATCC 204508, Homo sapiens [Han 2017, Huang 2023]
- S-adenosyl-L-methionine + cytosine32 in tRNASer -> S-adenosyl-L-homocysteine + N3-methylcytosine32 in tRNASer (the enzyme modifies tRNASer species with anticodon sequences UGA, CGA, and GCU); Saccharomyces cerevisiae [Han 2021]
- S-adenosyl-L-methionine + cytosine32 in tRNAThr -> S-adenosyl-L-homocysteine + N3-methylcytosine32 in tRNAThr; Saccharomyces cerevisiae, Saccharomyces cerevisiae ATCC 204508, Homo sapiens [Han 2017, Huang 2023]
- S-adenosyl-L-methionine + cytosine32 in tRNAThr -> S-adenosyl-L-homocysteine + N3-methylcytosine32 in tRNAThr (the enzyme modifies tRNAThr species with anticodon sequences CGU, UGU, and IGU); Saccharomyces cerevisiae [Han 2021]

Substrates and products:
- isoform METTL8-Iso4 is inactive in N3-methylcytosine32 generation due to the lack of N-extension; Homo sapiens [Huang 2023]
- prior N6-isopentenyladenosine modification of tRNAThr at position A37 is important for N3-methylcytosine32 modification by the enzyme. Prior N6-isopentenyladenosine or threonylcarbamoyladenosine modification of tRNASer at position A37 is important for N3-methylcytosine32 modification by the enzyme; Saccharomyces cerevisiae [Han 2021]
- substrate specificity of enzyme Trm140 in vitro and in vivo, overview. An XGU anticodon and t6A37 are necessary and sufficient for m3C modification of tRNAThr species. tRNAThr(CGU) scaffold used for analysis of tRNAThr variants is fully functional and efficiently modified to m3C. For the tRNAThr(CGU) 28,50 variants, substitution of G35 or U36 with each of the other three nucleotides almost completely abolishes the copurification of tRNA, whereas substitution of C34 with other nucleotides leads to high levels of variant copurification. Trm140 binds tRNAs with a G35-U36 anticodon. G35 and U36 of tRNAThr(CGU) are required for m3C formation. Trm140 specifically binds tRNAThr substrates, activities with tRNAThr variants, overview; Saccharomyces cerevisiae [Han 2017]
- S-adenosyl-L-methionine + cytosine32 in tRNA1Ser -> S-adenosyl-L-homocysteine + N3-methylcytosine32 in tRNA1Ser (tRNAThr1 = tRNAThr(IGU). ABP140 is identified as the protein responsible for N3-methylcytosine32 formation in both tRNAThr1 and tRNASer1 by systematic reverse genetic approach combined with mass spectrometry (ribonucleome analysis). N3-Methylcytosine32 formation in tRNAThr1 can be reconstituted using recombinant Abp140p in the presence of S-adenosyl-L-methionine, whereas N3-methylcytosine32 does not form in tRNASer1 in vitro, indicating the absence of a factor(s) required for tRNASer1 N3-methylcytosine32 formation); Saccharomyces cerevisiae [Noma 2011]
- S-adenosyl-L-methionine + cytosine32 in tRNA1Thr -> S-adenosyl-L-homocysteine + N3-methylcytosine32 in tRNA1Thr (tRNAThr1 = tRNAThr(IGU). ABP140 is identified as the protein responsible for N3-methylcytosine32 formation in both tRNAThr1 and tRNASer1 by systematic reverse genetic approach combined with mass spectrometry (ribonucleome analysis). N3-Methylcytosine32 formation in tRNAThr1 can be reconstituted using recombinant Abp140p in the presence of S-adenosyl-L-methionine, whereas N3-methylcytosine32 does not form in tRNASer1 in vitro, indicating the absence of a factor(s) required for tRNASer1 N3-methylcytosine32 formation); Saccharomyces cerevisiae [Noma 2011]
- S-adenosyl-L-methionine + cytosine32 in tRNA1Thr -> S-adenosyl-L-homocysteine + N3-methylcytosine32 in tRNA1Thr (tRNAThr1 = tRNAThr(IGU). Trm140p does not have detectable activity on a tRNAThr(IGU) transcript with a C32A mutation. No activity with tRNAPhe. It is demonstrated directly that ABP140 is required for the m3C modification of tRNAThr(IGU) in yeast, and it is infered that ABP140 is required for m3C32 formation for all six tRNAThr and tRNASer species for which m3C is documented); Saccharomyces cerevisiae [D'Silva 2011]
- S-adenosyl-L-methionine + cytosine32 in tRNASer -> S-adenosyl-L-homocysteine + N3-methylcytosine32 in tRNASer (best tRNASer substrate is tRNASer(UGA), lower activity with tRNASer(GCU) and tRNASer(CGA)); Saccharomyces cerevisiae, Saccharomyces cerevisiae ATCC 204508 [Han 2017]
- S-adenosyl-L-methionine + cytosine32 in tRNAThr -> S-adenosyl-L-homocysteine + N3-methylcytosine32 in tRNAThr(CGU) (G35 and U36 of tRNAThr(CGU) are required for m3C formation. Trm140 specifically binds tRNAThr substrates, overview. Best tRNAThr substrate is tRNATyr(GUA), lower activity occurs with tRNAThr(CGU), tRNAThr(IGU), and tRNAThr(UGU)); Saccharomyces cerevisiae, Saccharomyces cerevisiae ATCC 204508 [Han 2017]

Cofactors:
- S-adenosyl-L-methionine; Saccharomyces cerevisiae [Han 2017]

Metals and ions:
- Mg2+ (10 mM used in assay conditions); Homo sapiens [Huang 2023]

Activators (+):
- Ses1 (seryl-tRNA synthetase Ses1 greatly stimulates m3C modification of tRNASer(CGA) and tRNASer(UGA) in vitro); Saccharomyces cerevisiae [Han 2017]

Inhibitors (-):
- t6A37 inhibits N3-methylcytosine modification by the enzyme at position 32; Homo sapiens [Huang 2023]

Function:
- enzyme Trm140 has two recognition modes for 3-methylcytidine modification of the anticodon loop of tRNA substrates. Trm140 recognizes G35-U36-t6A37 of the anticodon loop of tRNAThr substrates, and this sequence is an identity element because it can be used to direct m3C modification of tRNAPhe. Trm140 recognition of tRNASer substrates is different, since their anticodons do not share G35-U36 and do not have any nucleotides in common. Rather, specificity of Trm140 for tRNASer is achieved by seryl-tRNA synthetase and the distinctive tRNASer V-loop, as well as by t6A37 and i6A37; Saccharomyces cerevisiae [Han 2017]
- evolution (in the yeast Saccharomyces cerevisiae, formation of m3C32 requires Trm140 for six tRNA substrates, including three tRNAThr species and three tRNASer species, whereas in Schizosaccharomyces pombe, two Trm140 homologues are used, one for tRNAThr and one for tRNASer. The occurrence of a single Trm140 homologue is conserved broadly among Ascomycota, whereas multiple Trm140-related homologues are found in metazoans and other fungi); Saccharomyces cerevisiae [Han 2017]
- malfunction (N3-methylcytosine32 modification is absent in strains that lack the entire ABP140 gene); Saccharomyces cerevisiae [Noma 2011]
- malfunction (knockout strains in the yeast Saccharomyces cerevisiae lack N3-methylcytosine32 in tRNA1Thr. Lack of the m3C modification does impair translation, albeit mildly); Saccharomyces cerevisiae [D'Silva 2011]
- malfunction (specific reduction of N3-methylcytosine formation in HeLa cells by siRNA-mediated knock down of METTL2B); Homo sapiens [Noma 2011]
- physiological function (N3-methylcytosine32 formation in tRNAThr1 or tRNASer1 might play a role in modulating codon recognition and translational efficiency); Saccharomyces cerevisiae [Noma 2011]
- physiological function (isoform METTL8-Iso1 substantially stimulates the aminoacylation activities of SARS2 and TARS2 in vitro, suggesting a functional connection between mitochondrial tRNA modification and charging); Homo sapiens [Huang 2023]
- physiological function (the 3-methylcytidine (m3C) modification is ubiquitous in eukaryotic tRNA, widely found at C32 in the anticodon loop of tRNAThr, tRNASer, and some tRNAArg species, as well as in the variable loop (V-loop) of certain tRNASer species. In the yeast Saccharomyces cerevisiae, formation of m3C32 requires Trm140 for six tRNA substrates, including three tRNAThr species and three tRNASer species. Trm140 binding is a significant driving force for tRNA modification and suggest separate contributions from each recognition element for the modification); Saccharomyces cerevisiae [Han 2017]

Localisation:
- actin filament (subcellular localization of ABP140 to actin filaments is not involved in tRNA modification); Saccharomyces cerevisiae [Noma 2011]
- cytoplasm; Saccharomyces cerevisiae [Han 2017]
- mitochondrion; Homo sapiens [Huang 2023]

Source tissue:
- HeLa cell; Homo sapiens [Noma 2011]

Variants:
- construction of a deletion trm140DELTA strain; Saccharomyces cerevisiae [Han 2017]
- D38A (the mutant shows reduced activity compared to the wild type enzyme); Homo sapiens [Huang 2023]
- D466A (no formation of N3-methylcytosine32); Saccharomyces cerevisiae [Noma 2011]
- D49A (the mutant shows reduced activity compared to the wild type enzyme); Homo sapiens [Huang 2023]
- D547A (decreased activity); Saccharomyces cerevisiae [Noma 2011]
- delD602-Q621 (no formation of N3-methylcytosine32); Saccharomyces cerevisiae [Noma 2011]
- H45A (the mutant shows reduced activity compared to the wild type enzyme); Homo sapiens [Huang 2023]
- K41A (the mutant shows reduced activity compared to the wild type enzyme); Homo sapiens [Huang 2023]
- N46A (the mutant shows reduced activity compared to the wild type enzyme); Homo sapiens [Huang 2023]
- R34A (the mutant shows reduced activity compared to the wild type enzyme); Homo sapiens [Huang 2023]
- S33A (the mutant shows reduced activity compared to the wild type enzyme); Homo sapiens [Huang 2023]
- T37A (the mutant shows reduced activity compared to the wild type enzyme); Homo sapiens [Huang 2023]

Subunits:
- dimer (2 * 71486, the homodimer is formed through covalent linkage(s) other than disulfide bond, calculated from sequence, SDS-PAGE); Saccharomyces cerevisiae [Noma 2011]
- dimer (2 * 71500, the homodimer is formed through covalent linkage(s) other than disulfide bond, SDS-PAGE); Saccharomyces cerevisiae [Noma 2011]

Molecular weight:
- 71486 Da (2 * 71486, the homodimer is formed through covalent linkage(s) other than disulfide bond, calculated from sequence, SDS-PAGE); Saccharomyces cerevisiae [Noma 2011]
- 71500 Da (2 * 71500, the homodimer is formed through covalent linkage(s) other than disulfide bond, SDS-PAGE); Saccharomyces cerevisiae [Noma 2011]

pH optimum:
- 8 (assay at); Saccharomyces cerevisiae [D'Silva 2011, Noma 2011]

Temperature optimum:
- 30 °C (assay at); Saccharomyces cerevisiae [D'Silva 2011, Noma 2011]

Cloning:
- expressed in HEK-293T cells; Homo sapiens [Huang 2023]
- expression in Escherichi coli; Saccharomyces cerevisiae [D'Silva 2011]
- expression of hexahistidine-tagged Abp140p in Saccharomces cerevisiae; Saccharomyces cerevisiae [Noma 2011]
- gene ABP140, recombinant expression in Saccharomyces cerevisiae, coexpression with yeast enzyme Ses1; Saccharomyces cerevisiae [Han 2017]

Purification:
- HiTrap Q column chromatography; Homo sapiens [Huang 2023]
- IgG Sepharose bead chromatography; Saccharomyces cerevisiae [Han 2021]

Names used:
- ABP140; Saccharomyces cerevisiae [Noma 2011]
- m3C32 methyltransferase; Saccharomyces cerevisiae [Han 2021]
- METTL2B; Homo sapiens [Noma 2011]
- METTL8-Iso1 (isoform); Homo sapiens [Huang 2023]
- METTL8-Iso4 (inactive isoform); Homo sapiens [Huang 2023]
- RNA m3C32 methyltransferase; Homo sapiens [Huang 2023]
- Trm140; Saccharomyces cerevisiae [Han 2017, Han 2021]

References:
[D'Silva 2011] D'Silva, S.; Haider, S.J.; Phizicky, E.M. A domain of the actin binding protein Abp140 is the yeast methyltransferase responsible for 3-methylcytidine modification in the tRNA anti-codon loop (2011), RNA, 17, 1100-1110.
[Noma 2011] Noma, A.; Yi, S.; Katoh, T.; Takai, Y.; Suzuki, T.; Suzuki, T. Actin-binding protein ABP140 is a methyltransferase for 3-methylcytidine at position 32 of tRNAs in Saccharomyces cerevisiae (2011), RNA, 17, 1111-1119.
[Han 2017] Han, L.; Marcus, E.; DSilva, S.; Phizicky, E. S. cerevisiae Trm140 has two recognition modes for 3-methylcytidine modification of the anticodon loop of tRNA substrates (2017), RNA, 23, 406-419 .
[Han 2021] Han, L.; Marcus, E.; Phizicky, E.M. A semi-quantitative pull-down assay to study tRNA substrate specificity of modification enzymes (2021), Methods Enzymol., 658, 359-377.
[Huang 2023] Huang, M.H.; Wang, J.T.; Zhang, J.H.; Mao, X.L.; Peng, G.X.; Lin, X.; Lv, D.; Yuan, C.; Lin, H.; Wang, E.D.; Zhou, X.L. Mitochondrial RNA m3C methyltransferase METTL8 relies on an isoform-specific N-terminal extension and modifies multiple heterogenous tRNAs (2023), Sci. Bull. (Beijing), 68, 2094-2105.